toluate 1,2-dioxygenase alpha subunit (xylX, PA2518)

Organism: Pseudomonas aeruginosa PAO1
Location: Cytoplasmic
General function: carbon utilization, cellular catabolic process, oxidation-reduction process, aromatic compound catabolic process, cellular aromatic compound metabolic process
Specific function: oxidoreductase activity, 2 iron, 2 sulfur cluster binding, iron ion binding, oxidoreductase activity, acting on paired donors, with incorporation or reduction of molecular oxygen, oxidoreductase activity, acting on paired donors, with incorporation or reduction of molecular oxygen, NAD(P)H as one donor, and incorporation of two atoms of oxygen into one donor

Gene Ontology
Function: oxidoreductase activity; 2 iron, 2 sulfur cluster binding; iron ion binding; oxidoreductase activity, acting on paired donors, with incorporation or reduction of molecular oxygen; oxidoreductase activity, acting on paired donors, with incorporation or reduction of molecular oxygen, NAD(P)H as one donor, and incorporation of two atoms of oxygen into one donor
Process: carbon utilization; cellular catabolic process; oxidation-reduction process; aromatic compound catabolic process; cellular aromatic compound metabolic process